Organism: Escherichia coli K-12 MG1655
Source: RegulonDB 14.5
Location: 2099862-2101268, reverse strand
Promoter sequences: the transcription start is the capital letter

Genes in order:
1. gndA (None): heat shock-induced protein GndA
2. gnd (b2029): 6-phosphogluconate dehydrogenase, decarboxylating

Transcription units:
- gndA, gnd, from promoter gndp (sigma70), start -56 from gnd, sequence aagcatataagcatggataagctatttatactttaataagtactttgtatacttatttgcGaacattccaggccgcgagca; activated by GadE; repressed by [2Fe-2S] cluster, FNR. Weak evidence, PMID 6329905, 31964733, 23274360, 30810277, 21272324.

Operon: gnd-gndA
